# CRISPR-associated protein Csx3
KEGG ortholog K19144
Symbol: csx3

Genes in model organisms
- Synechocystis sp. PCC 6803: slr7080
